Organism: Homo sapiens
Source: CORUM
Cell line: HEK293 cells
Purification: coimmunoprecipitation
Reference: PMID 23532844

Subunits (2):
- AHI1 (Abelson helper integration site 1): Jouberin; 2 copies
- NPHP1 (nephrocystin 1): Nephrocystin-1; 2 copies

Complex: AHI1-NPHP1 heterotetramer
Functions: cilium assembly
